Reaction: Reduced acceptor (MNXM1102419) + cathasterone (MNXM45839) + O2 (MNXM735438) = Teasterone (MNXM740747) + Acceptor (MNXM8975) + H2O (WATER)
Not balanced or not checked.

The same reaction in each source database:
- KEGG: Cathasterone + Oxygen + Reduced acceptor <=> Teasterone + H2O + Acceptor

Names: 6-deoxo-cathasterone:brassinosteroid C23alpha-hydroxylase
EC numbers: 1.14.-.-
Source identifiers: KEGG R07431
MetaNetX MNXR111070
